Curated chemical-gene interactions, Comparative Toxicogenomics Database
Organism: Mus musculus

The compound results in increased expression of protein:
- Cebpa, Plin1, Pparg (PMID 33872936)

The compound results in increased expression of mRNA:
- Fas, Lpl (PMID 33872936)

Interactions in context:
- Fulvestrant inhibits the reaction [the compound results in increased expression of CEBPA protein] (PMID 33872936)
- Fulvestrant inhibits the reaction [the compound results in increased expression of FAS mRNA] (PMID 33872936)
- Fulvestrant inhibits the reaction [the compound results in increased expression of LPL mRNA] (PMID 33872936)
- the compound inhibits the reaction [phoxim results in increased expression of PLIN1 protein] (PMID 33872936)
- Fulvestrant inhibits the reaction [the compound results in increased expression of PPARG protein] (PMID 33872936)

Effects on cell and tissue processes:
- 1,3-bis(4-hydroxyphenyl)-4-methyl-5-(4-(2-piperidinylethoxy)phenol)-1H-pyrazole inhibits the reaction [the compound results in increased lipid droplet formation], in 3T3-L1 Cells, Adipocytes (PMID 33872936)
- 5,11-diethyl-5,6,11,12-tetrahydrochrysene-2,8-diol inhibits the reaction [the compound results in increased lipid droplet formation], in 3T3-L1 Cells, Adipocytes (PMID 33872936)
- Fulvestrant inhibits the reaction [the compound results in increased lipid droplet formation], in 3T3-L1 Cells, Adipocytes (PMID 33872936)
- the compound results in increased lipid droplet formation, in 3T3-L1 Cells, Adipocytes (PMID 33872936)

Compound: tolclofos-methyl (MeSH C426783)
